Organism: Bos taurus
Type: enzyme
General function: Involved in receptor activity
Specific function: Plays a role as a receptor for the recognition of MHC class I HLA-E molecules by NK cells and some cytotoxic T-cells.

## Associated metabolites
Sucrose

Protein: Natural killer cells antigen CD94 (gene KLRD1, UniProt Q863H3, BMDBP02024)